UMP biosynthesis via salvage pathway in Mycobacterium tuberculosis (strain CDC 1551 / Oshkosh)

Class: Pyrimidine metabolism

Sub-pathway: UMP from uracil
Step 1 of 1: Uracil phosphoribosyltransferase, gene upp (MT3408), UniProt P9WFF2, EC 2.4.2.9
  UMP + diphosphate = 5-phospho-alpha-D-ribose 1-diphosphate + uracil [RHEA:13017]
  Cofactors: Mg(2+)
  Regulation: Allosterically activated by GTP.
  Function: Catalyzes the conversion of uracil and 5-phospho-alpha-D-ribose 1-diphosphate (PRPP) to UMP and diphosphate.
  Evidence for the pathway: by sequence model
